Working model of PGE2-E2pathway in the cerebellum
Prostaglandin E2 Stimulates Estradiol Synthesis in the Cerebellum Postnatally with Associated Effects on Purkinje Neuron Dendritic Arbor and Electrophysiological Properties. Shannon L. Dean, et al. Endocrinology. 2012 Nov;153(11):5415-5427. PMC3473195, Fig. 5

Working model of PGE2-E2pathway in the cerebellum. Arachidonic acid is converted to PGH2 by the enzymes COX1/2, and further metabolized to PGE2 via PGE synthase-1. PGE2 interacts with its receptors EP(1–4), increasing aromatase activity to convert testosterone to estradiol, which binds to its receptors ERα and ERβ and regulates Purkinje cell dendritic growth. Estradiol acts as a brake on growth; changes to the pathway that increase E2 stunt dendritic growth (red), and changes to the pathway that decrease E2 allow for dendritic overgrowth (blue). E2, Estradiol; ICI, ICI 182,780.

Text mining of the figure suggests these Homo sapiens genes: ESR1, CYP19A1
